tpst1l (ZFIN:ZDB-GENE-040316-1)
Organism: Danio rerio
Type: Gene Ontology causal activity model

Annotated activities:
- tpst1l has protein-tyrosine sulfotransferase activity [PMID 15060624]